BIR1 SLI15 septin organization
GO-CAM causal activity model. Organism: Saccharomyces cerevisiae S288C.

Activities:
1. activity of BIR1 [mutant phenotype: PMID 17652458]
   part of: septin cytoskeleton organization [PMID 17652458]
2. protein kinase activator activity, enabled by SLI15 [mutant phenotype: PMID 10385519]
   part of: septin cytoskeleton organization [PMID 17652458]

Gene products: BIR1, SLI15